WWOX (WW domain containing oxidoreductase)
Signalling relations curated in SPIKE. Organism: Homo sapiens.

- Downstream: WWOX inhibits (-) DVL2 by physical interaction [Bouteille 2009, PMID 19465938]
- Interacts with: SF3A1 [PMID 16055720]; POLR2A [PMID 16055720]; WDR33 [PMID 16055720]; DVL1 [PMID 19465938]; CPSF6 [PMID 16055720]; MAPK8 (IP) [PMID 15580310]; CPSF1 [PMID 16055720]; SF3B1 [PMID 16055720]; SYMPK [PMID 16055720]; LAMB1 (IP) [PMID 16713569]; RPRD2 [PMID 16055720]; PABPC1 [PMID 16055720]; FIP1L1 [PMID 16055720]; TP73 [PMID 15070730]; TCERG1 [PMID 16055720]; HNRNPK [PMID 16055720]; WIPF2 [PMID 16055720]; SMARCC1 [PMID 16055720]; CPSF3 [PMID 16055720]; TP53 (IP) [PMID 15580310, 16713569]; SF3B3 [PMID 16055720]; WBP2 [PMID 16055720]; NUDT21 [PMID 16055720]; CPSF7 [PMID 16055720]; CPSF2 [PMID 16055720]
- Interacts with: POLR2B [PMID 16055720]; SFPQ [PMID 16055720]